One subsystem of Published model iSS724, a genome-scale metabolic model of an organism that the file does not name: 1 reaction.
The model file names no subsystems; reactions are grouped by the subsystem or pathway that their identifiers have in BiGG, VMH, KEGG or MetaCyc, so a group may be only a fragment of its pathway.

reaction | equation | compartment | EC | gene rule | PMID
PGLS | D6PGL => D6PGC | cytoplasm | - | - | -

Subsystem: Membrane Metabolism